Organism: Homo sapiens

Steps in order:

Reaction 1: p-2S-SMAD2,3:SMAD4, CTNNB1, and TBPL2 bind FOXH1:SMAD3:EOMES gene
Reaction: p-2S-SMAD2,3:SMAD4 + TBPL2 + CTNNB1 + FOXH1:SMAD3:POU5F1:NANOG:SOX2:EOMES gene -> SOX2 + p-2S-SMAD2,3:SMAD4:CTNNB1:TBPL2:FOXH1:SMAD3:POU5F1:NANOG:EOMES gene
Compartment: nucleoplasm
NODAL-SMAD2,3 signaling is crucial for induction of EOMES expression, as EOMES is absent in NODAL-deficient mouse embryos. NODAL signaling causes phosphorylation of SMAD2 which transits to the nucleus with SMAD4 and binds and activates expression of the EOMES gene. Beta-catenin (CTNNB1) activated by Wnt signaling binds the EOMES gene and interacts directly with SMAD2,3 to yield full activation of EOMES (Funa et al. 2015). The pluripotency factors OCT4 and NANOG have also been implicated in activation of EOMES expression (Teo et al. 2011, Funa et al. 2015). In mesendoderm cells derived from human embryonic stem cells, the basal transcription factor TBPL2 (TRF3) binds the EOMES gene (Liang et al. 2020). In mouse embryonic stem cells, FOXH1 and SMAD3 are pre-bound to the EOMES gene (inferred from mouse homologs in mesendoderm progenitors generated from embryonic stem cells in vitro).
Where:
  p-2S-SMAD2,3:SMAD4 = any of p-2S-SMAD3:p-2S-SMAD3:SMAD4, p-2S-SMAD2:p-2S-SMAD2:SMAD4, p-2S-SMAD2:p-2S-SMAD3:SMAD4
  p-2S-SMAD3:p-2S-SMAD3:SMAD4 = complex of SMAD4, 2 p-2S-SMAD3
  p-2S-SMAD3: with O-phospho-L-serine at 423, O-phospho-L-serine at 425
  p-2S-SMAD2:p-2S-SMAD2:SMAD4 = complex of SMAD4, 2 p-2S-SMAD2
  p-2S-SMAD2: with O-phospho-L-serine at 465, O-phospho-L-serine at 467
  p-2S-SMAD2:p-2S-SMAD3:SMAD4 = complex of SMAD4, p-2S-SMAD2, p-2S-SMAD3
  FOXH1:SMAD3:POU5F1:NANOG:SOX2:EOMES gene = complex of SOX2, POU5F1, SMAD3, NANOG, EOMES gene, FOXH1
  p-2S-SMAD2,3:SMAD4:CTNNB1:TBPL2:FOXH1:SMAD3:POU5F1:NANOG:EOMES gene = complex of p-2S-SMAD2,3:SMAD4, POU5F1, SMAD3, NANOG, TBPL2, CTNNB1, EOMES gene, FOXH1
PMID: 21245162, 32448362, 25921273
Follows, from another pathway: The SMAD2/3:SMAD4 complex transfers to the nucleus; Beta-catenin translocates to the nucleus
Next: step 2

Reaction 2: Expression of EOMES in the primitive streak
Reaction: EOMES gene -> EOMES
Compartment: nucleoplasm
Positive regulators: p-2S-SMAD2,3:SMAD4:CTNNB1:TBPL2:FOXH1:SMAD3:POU5F1:NANOG:EOMES gene
Negative regulators: OCT4:SOX2:NANOG:EOMES gene
The Eomesodermin (EOMES) gene is transcribed to yield mRNA and the mRNA is translated to yield protein. EOMES is required for formation of mesoderm. In embryonic stem cells, pluripotency factors POU5F1 (OCT4), SOX2, and NANOG bind the promoter of the EOMES gene (Boyer et al. 2005). OCT4 and SOX2 repress EOMES transcription (Babaie et al. 2007, Teo et al. 2011) while NANOG positively regulates EOMES expression (Teo et al. 2011). During gastrulation EOMES is expressed in the posterior epiblast, in the primitive streak, and in mesoderm and definitive endoderm progentiors (inferred from the mouse homolog, inferred from the non-human primate Macaca fascicularis in Nakamura et al. 2016, Sasaki et al. 2016). EOMES-expressing cells are present in anterior mesoderm derivatives and are excluded from posterior mesoderm derivatives (inferred from the mouse homolog). Expression of EOMES is seen in human embryonic stem cells (Ginis et al. 2004 Tsankov et al. 2015).
Where:
  OCT4:SOX2:NANOG:EOMES gene = complex of SOX2, POU5F1, NANOG, EOMES gene
PMID: 21245162, 15110706, 27556940, 25693565, 27720607, 16153702, 17068183
Next: step 10, step 11, step 9
Leads on, in another pathway, to: TCF7L2:CTNNB1, EOMES, TBXT, MIXL1, SMAD2,3, FOXA2, GATA4, and GATA6 bind the SOX17 gene; EOMES, WDR5, KAT2A, and TBXT bind the MESP1 gene; EOMES, SMAD2,3, MIXL1 bind the GSC gene; EOMES and TBXT (T, Brachyury) bind the SNAI1 gene; EOMES, TBXT (T BRACHYURY), GATA6, and SMAD2,3 bind the FOXA2 gene; EOMES, SMAD2,3, and GATA6 bind the CXCR4 gene

Reaction 3: p-2S-SMAD2,3:TRIM33, p-2S-SMAD2,3:SMAD4, CTNNB1, EOMES, and TBPL2 bind FOXH1:MIXL1 gene
Reaction: p-2S-SMAD2,3:SMAD4 + EOMES + TBPL2 + p-2S-SMAD2,3:TRIM33 + CTNNB1 + FOXH1:MIXL1 gene -> p-2S-SMAD2,3:TRIM33:p-2S-SMAD2,3:SMAD4:CTNNB1:FOXH1:EOMES:TBPL2:MIXL1 gene
Compartment: nucleoplasm
In differentiating human embryonic stem cells (ESCs), beta-catenin (CTNNB1):LEF1, SMAD2,3, and OCT4 bind to an upstream enhancer region (Estarás 2015, Funa 2015) and both SMAD2 and FOXH1 bind to the immediate promoter region of MIXL1 to mediate MIXL1 expression driven by WNT and NODAL signaling. CTNNB1 from WNT signaling binds the promoter and interacts directly with SMAD proteins (Funa et al. 2015). Knockdown of CTNNB1, SMAD2, or OCT4 results in reduced MIXL1 expression (Funa et al. 2015). EOMES binds the enhancer and promoter regions of the MIXL1 gene and is important for transcriptional activation (Teo et al. 2011, and inferred from mouse embryos). The basal transcription factor TBPL2 (TRF3) also binds the promoter of the MIXL1 gene (Liang et al. 2020). NODAL causes phosphorylation of SMAD2 and SMAD3 which then complex with SMAD4 and transit to the nucleus. Phosphorylated SMAD2 and SMAD3 are also present in complexes with TRIM33 in the nucleus (inferred from mouse homologs). SMAD2,3:TRIM33 complexes bind methylated histone H3 lysine-9 and acetylated histone H3 lysine-18 to open chromatin at the MIXL1 promoter (inferred from mouse homologs). SMAD2,3:SMAD4 also binds the MIXL1 promoter (inferred from mouse homologs).
Where:
  p-2S-SMAD2,3:TRIM33 = complex of TRIM33, 2 Phospho-R-SMAD
  Phospho-R-SMAD = any of p-2S-SMAD2, p-2S-SMAD3
  FOXH1:MIXL1 gene = complex of MIXL1 gene, FOXH1
  p-2S-SMAD2,3:TRIM33:p-2S-SMAD2,3:SMAD4:CTNNB1:FOXH1:EOMES:TBPL2:MIXL1 gene = complex of MIXL1 gene, p-2S-SMAD2,3:SMAD4, EOMES, TBPL2, p-2S-SMAD2,3:TRIM33, CTNNB1, FOXH1
PMID: 21245162, 32448362, 25936800, 25921273
Follows, from another pathway: The SMAD2/3:SMAD4 complex transfers to the nucleus; Beta-catenin translocates to the nucleus
Next: step 4

Reaction 4: Expression of MIXL1 in the primitive streak
Reaction: MIXL1 gene -> MIXL1
Compartment: nucleoplasm
Positive regulators: p-2S-SMAD2,3:TRIM33:p-2S-SMAD2,3:SMAD4:CTNNB1:FOXH1:EOMES:TBPL2:MIXL1 gene
During gastrulation, MIXL1 is expressed throughout the primitive streak and the nascent mesoderm, but then becomes localized to the anterior and posterior ends of the streak (inferred from the mouse homolog in mouse embryos, inferred from the non-human primate Macaca fascicularis in Nakamura et al. 2016, Sasaki et al. 2016). Transcription of MIXL1 is activated by NODAL via SMAD2,3, EOMES, and by WNT via beta-catenin (CTNNB1) (Teo et al. 2011, Funa et al. 2015, and inferred from mouse homologs).
PMID: 21245162, 27556940, 27720607, 25921273
Leads on, in another pathway, to: EOMES, SMAD2,3, MIXL1 bind the GSC gene; Expression of E-cadherin (CDH1) in definitive endoderm; Expression of SOX17 in definitive endoderm

Reaction 5: p-2S-SMAD2,3:SMAD4, p-2S-SMAD2,3:TRIM33, CTNNB1, EOMES, and TBPL2 bind FOXH1:SMAD3:GSC gene
Reaction: p-2S-SMAD2,3:SMAD4 + EOMES + TBPL2 + p-2S-SMAD2,3:TRIM33 + FOXH1:SMAD3:GSC gene + CTNNB1 -> p-2S-SMAD2,3:SMAD4:TRIM33:CTNNB1:FOXH1:SMAD3:EOMES:TBPL2:GSC gene
Compartment: nucleoplasm
In mesendoderm progenitors differentiated from embryonic stem cells in vitro, FOXH1 and SMAD3 are pre-bound to the GSC gene (inferred from mouse homologs). The same situation is inferred to occur in cells of the primitive streak. NODAL signaling causes phosphorylation of SMAD2 and SMAD3, which transit to the nucleus with SMAD4. SMAD2 interacts with SMAD3 at the promoter of the GSC gene (Martin-Malpartida et al. 2017, Funa et al. 2015, and inferred from mouse homologs). After activation by NODAL, phosphorylated SMAD2 and SMAD3 are also complexed with TRIM33 in the nucleus and the p-2S-SMAD2,3:TRIM33 complex binds methylated histone H3 lysine-9 and acetylated histone H3 lysine-18 at the promoter of GSC, which may open chromatin at the promoter (inferred from mouse homologs). Beta-catenin (CTNNB1) activated by Wnt signaling also binds the GSC gene and interacts directly with SMADs to yield full activation of GSC (Funa et al. 2015). EOMES also binds regulatory regions of the GSC gene and is crucial for its activation (Teo et al. 2011, and inferred from mouse homologs). The basal transcription factor TBPL2 (TRF3) also binds the promoter of the GSC gene (Liang et al. 2020).
Where:
  FOXH1:SMAD3:GSC gene = complex of SMAD3, GSC gene, FOXH1
  p-2S-SMAD2,3:SMAD4:TRIM33:CTNNB1:FOXH1:SMAD3:EOMES:TBPL2:GSC gene = complex of p-2S-SMAD2,3:SMAD4, SMAD3, EOMES, TBPL2, p-2S-SMAD2,3:TRIM33, GSC gene, CTNNB1, FOXH1
PMID: 29234012, 21245162, 32448362, 25921273
Follows, from another pathway: The SMAD2/3:SMAD4 complex transfers to the nucleus; Beta-catenin translocates to the nucleus
Next: step 6

Reaction 6: Expression of Goosecoid (GSC) in the primitive streak
Reaction: GSC gene -> GSC
Compartment: nucleoplasm
Positive regulators: p-2S-SMAD2,3:SMAD4:TRIM33:CTNNB1:FOXH1:SMAD3:EOMES:TBPL2:GSC gene
Negative regulators: OCT4:SOX2:NANOG:GSC gene
The Goosecoid (GSC) gene is transcribed to yield mRNA and the mRNA is translated to yield GSC protein. Expression of GSC is first observed in the region of the epiblast where the primitive streak forms (inferred from the mouse homolog). Expression then becomes restricted to the anterior primitive streak and the anterior midline mesoderm. Phosphorylated SMAD2 and SMAD3 in complexes with SMAD4 and TRIM33 activate transcription of GSC (inferred from mouse homologs). Beta-catenin (CTNNB1) also binds the GSC promoter and interacts with SMAD2 and SMAD3 to enhance transcription of GSC (Funa et al. 2015). GSC can bind its own promoter and downregulate expression (Danilov et al. 1998). POU5F1 (OCT4), SOX2, and NANOG bind the promoter of the GSC gene (Boyer et al. 2005), OCT4 and SOX2 repress transcription of GSC, and NANOG activates transcription of GSC in human embryonic stem cells (Babaie et al. 2007, Teo et al. 2011).
Where:
  OCT4:SOX2:NANOG:GSC gene = complex of SOX2, POU5F1, NANOG, GSC gene
PMID: 21245162, 16153702, 17068183, 9417125, 25921273

Reaction 7: LEF1 or TCF7 (TCF1), CTNNB1, and TBPL2 (TRF3) bind the TBXT (T, Brachyury) gene
Reaction: NANOG:TBXT gene + 2 LEF1,TCF7 + TBPL2 + 2 CTNNB1 -> LEF1,TCF7:CTNNB1:NANOG:TBPL2:TBXT gene
Compartment: nucleoplasm
In the mouse embryo Tbxt (T, Brachyury) expression in the primitive streak is induced by WNT3 and WNT3A. In vitro studies of human embryonic stem cells (ESCs) show CTNNB1 binding to upstream regions of the TBXT (T, Brachyury) gene after WNT activation (Funa et al. 2015). Expression of the mouse homolog of human TBXT is accompanied by LEF1 binding the TBXT promoter and binding of CTNNB1 (beta-catenin) (inferred from mouse homologs). LEF1 and CTNNB1 are downstream effectors of WNT signaling. TCF7 (TCF1) can also perform the same function as LEF1 (inferred from mouse homologs). During mesendodermal differentiation of human ESCs, TBPL2 (TRF3 binds the TBXT promoter (Liang et al. 2020).
Where:
  NANOG:TBXT gene = complex of NANOG, TBXT gene
  LEF1,TCF7 = any of LEF1, TCF7
  LEF1,TCF7:CTNNB1:NANOG:TBPL2:TBXT gene = complex of 2 LEF1,TCF7, NANOG, TBXT gene, TBPL2, 2 CTNNB1
PMID: 32448362, 25921273
Follows, from another pathway: Beta-catenin translocates to the nucleus
Next: step 8

Reaction 8: Expression of TBXT (T, Brachyury) in the primitive streak
Reaction: TBXT gene -> TBXT
Compartment: nucleoplasm
Positive regulators: BMP4 dimer [extracellular region] | LEF1,TCF7:CTNNB1:NANOG:TBPL2:TBXT gene
Negative regulators: POU5F1
The TBXT (T, Brachyury) gene is transcribed to yield mRNA and the mRNA is translated to yield protein. During early gastrulation, TBXT is expressed in cells in the primitive streak and in mesodermal cells near the primitive streak (inferred from the mouse homolog, inferred from the non-human primate Macaca fascicularis in Nakamura et al. 2016, Sasaki et al. 2016). After node formation, TBXT is expressed in the node and notochord and at later stages in the tailbud region. Expression of TBXT is required for initiating expression of posterior mesoderm gene programs (inferred from mouse homologs). Pluripotency factors are involved in the regulation of factors regulating gastrulation and mesoderm and definitive endoderm cell fate specification. In particular, OCT4 has been suggested to be involved in mesoderm induction and regulation of TBXT (Babaie et al. 2007, Funa et al. 2015, and inferred from mouse homologs). During gastrulation, WNT signaling activates expression of TBXT via LEF1 or TCF7 and beta catenin (CTNNB1) (inferred from mouse homologs). BMP4 also activates TBXT (Lu et al. 2008, Purpura et al. 2008, Zhang et al. 2008). TBPL2 (TRF3) binds the TATA-box during transcription in mesendoderm (Liang et al. 2020).
Where:
  BMP4 dimer = complex of 2 BMP4
PMID: 27556940, 32448362, 18042803, 27720607, 17068183, 18550259, 18729794, 25921273
Next: step 10, step 11, step 9
Leads on, in another pathway, to: Expression of DLL1 in paraxial mesoderm; EOMES, WDR5, KAT2A, and TBXT bind the MESP1 gene; Expression of TBX6 in paraxial mesoderm; EOMES and TBXT (T, Brachyury) bind the SNAI1 gene; Expression of NOTO in axial mesoderm

Reaction 9: EOMES and TBXT bind the POU5F1 (OCT4) gene
Reaction: EOMES + OCT4 gene (POU5F1) + TBXT -> EOMES:TBXT:POU5F1 gene
Compartment: nucleoplasm
EOMES and TBXT bind and repress the expression of POU5F1 (OCT4) (inferred from mouse homologs).
Where:
  EOMES:TBXT:POU5F1 gene = complex of EOMES, OCT4 gene (POU5F1), TBXT

Reaction 10: EOMES and TBXT bind the SOX2 gene
Reaction: SOX2 gene + EOMES + TBXT -> EOMES:TBXT:SOX2 gene
Compartment: nucleoplasm
EOMES and TBXT bind and repress the expression of SOX2 (inferred from mouse homologs).
Where:
  EOMES:TBXT:SOX2 gene = complex of SOX2 gene, EOMES, TBXT

Reaction 11: EOMES and TBXT bind the NANOG gene
Reaction: NANOG gene + EOMES + TBXT -> EOMES:TBXT:NANOG gene
Compartment: nucleoplasm
EOMES and TBXT bind and repress the expression of NANOG (inferred from mouse homologs).
Where:
  EOMES:TBXT:NANOG gene = complex of NANOG gene, EOMES, TBXT

Members (17): BMP4, CTNNB1, EOMES, FOXH1, GSC, LEF1, MIXL1, NANOG, POU5F1, SMAD2, SMAD3, SMAD4, SOX2, TBPL2, TBXT, TCF7, TRIM33

Pathway: Primitive streak formation
Reactome R-HSA-9754189; GO: primitive streak formation (GO:0090009)

Part of: Gastrulation

Due to ethical considerations, most research on mammalian gastrulation has been performed on mouse embryos. Therefore most of the reactions described in this section are the results of research in mouse embryos. Significant research has also been performed on non-human primates such as cynomolgus monkeys (Macaca fascicularis) (Nakamura et al. 2016, Sasaki et al. 2016). More recently, human gastrula-like cell assemblages ("gastruloids") generated from pluripotent stem cells have been developed (Moris et al. 2020) and are now being compared with mouse embryos (reviewed in Rossant and Tam 2021, Ghimire et al. 2021).
At the beginning of gastrulation in the mouse, the primitive streak forms in a region of BMP, WNT, FGF, and NODAL signaling. In the mouse embryo, NODAL is expressed throughout the epiblast before anterior-posterior axis induction and is required for pluripotency (reviewed in Robertson 2014). NODAL signaling is restricted to the posterior side of the embryo by the secretion of NODAL and WNT antagonists (CER1, LEFTY1) from the anterior visceral endoderm (AVE) (reviewed in Stower and Srinivas 2014). In human embryonic stem cells (hESCs) NODAL is also crucial for maintenance of pluripotency (James et al. 2005, Vallier et al. 2004). In mouse embryos, NODAL and WNT3 are required for formation of the primitive streak (Conlon et al. 1994, Brennan et al. 2001, Liu et al. 1999) and NODAL expression subsequently becomes restricted to the node at the anterior end of the primitive streak (Zhou et al. 1993). Pro-NODAL secreted by the epiblast in response to BMP4 signalling from the extraembryonic ectoderm is converted to mature NODAL by furin (PCSK3) secreted from the extraembryonic ectoderm. NODAL maintains BMP4 expression in the extraembryonic ectoderm which then activates WNT3 in the posterior epiblast. WNT signaling, in turn, amplifies NODAL expression (Brennan et al. 2001). The order of events in this signaling cascade may be different in human embryos due to differences in early embryo architecture.
NODAL, BMP, and WNT show similar effects on human 2D gastruloids (Martyn et al. 2019). Mesoderm and definitive endoderm progenitors appear to be already separate and distinct in the primitive streak, therefore bipotential mesendoderm progenitors may be transitory if they exist (Probst et al. 2021). This is an area of ongoing research.
Mesoderm is formed by an epithelial-mesenchymal transition that produces an ingression of cells through the primitive streak. Endoderm does not show a complete epithelial-mesenchymal transition and instead forms by cell plasticity (a partial epithelial-mesenchymal transition in which both E-cadherin and N-Cadherin are expressed) (inferred from mouse embryos in Scheibner et al. 2021). However, in mouse embryos endoderm progenitors still ingress through the anterior region of the primitive streak, migrate with mesoderm cells, and eventually integrate into the visceral endoderm layer to give rise to the definitive endoderm (Viotti et al. 2014).
Specific types of mesoderm are formed sequentially according to the time and position of ingression of cells through the primitive streak. This patterning is caused by gradients of NODAL, WNT, and BMP signaling that activate transcriptional programs in the mesoderm progenitors.
T-box transcription factor T (TBXT, T, Brachyury) and Eomesodermin (EOMES) are two of the first transcription factors expressed in mesoderm and endoderm progenitors in the primitive streak (reviewed in Probst and Arnold 2016). The two factors combined are required for formation of all mesoderm and endoderm (Arnold et al. 2008, Tosic et al. 2019).
TBXT is activated by WNT signaling (via beta-catenin acting with LEF1 or TCF1) and BMP4 and is expressed in mesodermal and axial mesodermal progenitors and in the primitive streak during gastrulation, later becoming localized to the notochord and tailbud. TBXT is an early marker of mesodermal differentiation and is often used in studies of embryonic stem cells. In hESCs TBXT is expressed in both mesodermal and endodermal progenitors, it regulates different sets of target genes depending on the signaling environment (Faial et al. 2015).
Expression of EOMES is activated by NODAL via SMAD2 and SMAD3 and is observed in the posterior epiblast prior to formation of the primitive streak and in mesoderm and endoderm progenitors during the first day of gastrulation. EOMES in combination with SMAD2,3 is crucial for the activation of definitive endoderm genes (Teo et al. 2011). TBXT and EOMES generally activate expression of mesoderm genes and repress expression of genes associated with pluripotency such as SOX2 and NANOG.
Some transcription factors are particularly important for regulating gastrulation and are also used as markers for particular stages and morphological features. For example, Goosecoid (GSC) expression marks the onset of gastrulation, is first observed in the primitive streak, and becomes localized to the anterior end of the primitive streak and then the axial mesoderm (Blum et al. 1992). SMAD2 and SMAD3 activated by NODAL are recruited to the GSC promoter by FOXH1, which is already located at the promoter. MIXL1 also binds the GSC promoter and activates expression. In mice, GSC is a regulator of head development.
MIXL1 is required for formation of both mesoderm and definitive endoderm (Hart et al. 2002) and is expressed early throughout the primitive streak and in nascent mesoderm cells exiting the streak. Expression of MIXL1 is mediated downstream by NODAL through SMAD2 and SMAD3 binding to the promoter of MIXL1. EOMES also plays a direct role in activating MIXL1 and GSC expression in hESCs (Teo et al. 2011) and in mouse embryos (Tosic et al. 2019)..
Developing mesoderm becomes specified by expression of transcription factors such as MESP1, a marker of cardiac progenitors. (See the Reactome pathway "Cardiogenesis".)
PMID: 31476530, 33667412, 1352187, 12117810, 32528178, 25349454, 34168324, 15501227, 15703277, 10431240, 7924997, 24704361, 27720607, 29795348, 28057273, 8429908, 33199445, 26015544, 25349455, 21245162, 18171685, 19129791, 31792383, 34417090, 33484705, 11418863, 27556940